A glycan

## Properties
* Mass: 798.7
* Composition: (Gal)4 (LAra)1

The glycan described above: (Gal)4 (LAra)1
KEGG glycan G06375

## Cross-references
* CCSD
* GlyTouCan: G33382FD
* JCGGDB: JCGG-STR012420
